(4aR,10bS)-noroxomaritidine (cpd34915) in ModelSEED biochemistry

formula C16H18NO3, charge 1, mass 271.315; SMILES COc1cc2c(cc1O)C[NH+]1CC[C@]23C=CC(=O)C[C@@H]13; InChIKey VEXDOCFQMVMPHJ-HZPDHXFCSA-O

Synonyms: (10bS,4aR)-noroxomaritidine; (4aR,10bS)-8-hydroxy-9-methoxy-3-oxo-4,4a,5,6-tetrahydro-3H-5,10b-ethanophenanthridin-5-ium

MetaCyc CPD-19435; ChEBI 133996

Formed in:
- NADP + (10bS,4aR)-oxomaritinamine <=> NADPH + H+ + (4aR,10bS)-noroxomaritidine (rxn42520)
- Acceptor + (10bS, 4aR)-normaritidine <=> Donor-H2 + (4aR,10bS)-noroxomaritidine (rxn43410)
- O2 + 4'-O-Methylnorbelladine + Reduced flavin <=> 2 H2O + H+ + Flavin + (4aR,10bS)-noroxomaritidine (rxn47764)
- O2 + 4'-O-Methylnorbelladine + reduced [NADPH--hemoprotein reductase] <=> 2 H2O + H+ + (4aR,10bS)-noroxomaritidine + oxidized [NADPH--hemoprotein reductase] (rxn53111)